# NDUFB6
Type: protein
Organism: Homo sapiens
Identifier: O95139
Protein name: NADH dehydrogenase [ubiquinone] 1 beta subcomplex subunit 6

Curated causal relations that act on it:
1. CDK1 (Cyclin-dependent kinase 1) up-regulates the activity of NDUFB6 by phosphorylation at Ser29 (WLKDQELsPREPVLP), Thr5 (tPDEKLRL), Ser55 (NKFLENKsPWRKMVH).
  Evidence (PMID 24746669): Here, we show that a fraction of cyclin B1/Cdk1 proteins localizes to the matrix of mitochondria and phosphorylates a cluster of mitochondrial proteins, including the complex I (CI) subunits in the respiratory chain. Cyclin B1/Cdk1-mediated CI phosphorylation enhances CI activity, whereas deficiency of such phosphorylation in each of the relevant CI subunits results in impairment of CI function. These results were confirmed by generating phosphorylation defective forms of the five CI subunits through substitutions of S/T residues with Alanine (A) on either Cdk1 optimal or minimal consensus motifs (T383 on NDUFV1, S105 on NDUFV3, S364 on NDUFS2, S55/S29/T5 on NDUFB6, and T142/T120 on NDUFA12). The mutation of Cdk1 consensus motifs severely diminished their phosphorylation
2. CyclinB/CDK1 (complex: CDK1, CCNB1) up-regulates the activity of NDUFB6 by phosphorylation at Ser29 (WLKDQELsPREPVLP), Thr5 (tPDEKLRL), Ser55 (NKFLENKsPWRKMVH).
  Evidence (PMID 24746669): Here, we show that a fraction of cyclin B1/Cdk1 proteins localizes to the matrix of mitochondria and phosphorylates a cluster of mitochondrial proteins, including the complex I (CI) subunits in the respiratory chain. Cyclin B1/Cdk1-mediated CI phosphorylation enhances CI activity, whereas deficiency of such phosphorylation in each of the relevant CI subunits results in impairment of CI function. These results were confirmed by generating phosphorylation defective forms of the five CI subunits through substitutions of S/T residues with Alanine (A) on either Cdk1 optimal or minimal consensus motifs (T383 on NDUFV1, S105 on NDUFV3, S364 on NDUFS2, S55/S29/T5 on NDUFB6, and T142/T120 on NDUFA12). The mutation of Cdk1 consensus motifs severely diminished their phosphorylation